General mechanisms of ferroptosis − Ferroptosis is regulated through multiple metabolic pathways
Flavonoid-mediated modulation of ferroptosis: therapeutic potential in gastrointestinal cancers. Ruqaia Shoheeduzzaman, et al. J Adv Res. 2026 Apr;82(NA). PMC13000957, F2

General mechanisms of ferroptosis − Ferroptosis is regulated through multiple metabolic pathways. The transferrin receptor (TFR1) mediates the import of ferric iron (Fe3+), which is converted to its ferrous form (Fe2+). This conversion catalyzes and contributes to the formation of reactive oxygen species (ROS), such as hydroxyl radicals, via the Fenton reaction. Additionally, ROS, including lipid peroxides, are generated through lipid peroxidation of polyunsaturated fatty acids (PUFAs) in the cell membrane. The accumulation of ROS propagates oxidative damage, which is typically detoxified by two key ferroptosis regulators involved in defense mechanisms: GPX4 and FSP1. Concurrently, depletion of glutathione (GSH), inactivation of GPX4, and compromise of the FSP1-CoQ10-NADH pathway lead to cell death. (Green arrow – promotion/activation/upregulation of lipid peroxidation; black arrows indicate different progressing molecular pathways; red T ending lines – inhibition). Created with BioRender.com. (For interpretation of the references to colour in this figure legend, the reader is referred to the web version of this article.)

Candidate Homo sapiens genes, from OCR of the figure and alias matching: ADA, LPCAT3, POR, TF, SLC40A1, SLC3A2, SLC7A11, SLC1A5, NCOA4, STEAP3, SLC11A2, KEAP1, GPX4
